GBA1-GRN-HSPA1A-SCARB2 complex
Homo sapiens, CORUM

Results such as from OVA challenge suggest that recruitment of HSP70 (HSPA1A) to the GBA1-SCARB2 complex (GCase-LIMP2 complex) through GRN may be stress- or disease-dependent. Characterization of GBA1-GRN-HSPA1A-SCARB2 complex subunits has been supported by experiments with mouse cells.

Synonyms: GCase-PGRN-HSP70-LIMP2 complex
Functions: response to stress
Cell line: HEK293 EBNA cells
Purification: coimmunoprecipitation; fluorescence microscopy
Reference: PMID 27789271

Subunits (4):
- HSPA1A (heat shock protein family A (Hsp70) member 1A): Heat shock 70 kDa protein 1A
- GBA1 (glucosylceramidase beta 1): Lysosomal acid glucosylceramidase
- GRN (granulin precursor): Progranulin
- SCARB2 (scavenger receptor class B member 2): Lysosome membrane protein 2
